Protoporphyrin-IX biosynthesis in Pectobacterium carotovorum subsp. carotovorum (strain PC1)

Class: Porphyrin-containing compound metabolism

Sub-pathway: 5-aminolevulinate from L-glutamyl-tRNA(Glu)
Step 1 of 2: Glutamyl-tRNA reductase, gene hemA (PC1_2115), UniProt C6DHY2, EC 1.2.1.70
  (S)-4-amino-5-oxopentanoate + tRNA(Glu) + NADP(+) = L-glutamyl-tRNA(Glu) + NADPH + H(+) [RHEA:12344]
  Evidence for the pathway: by sequence model
Step 2 of 2: Glutamate-1-semialdehyde 2,1-aminomutase, gene hemL (PC1_3103), UniProt C6DC32, EC 5.4.3.8
  (S)-4-amino-5-oxopentanoate = 5-aminolevulinate [RHEA:14265]
  Cofactors: pyridoxal 5'-phosphate
  Location: Cytoplasm
  Evidence for the pathway: by sequence model

Sub-pathway: coproporphyrinogen-III from 5-aminolevulinate
Step 2 of 4: Porphobilinogen deaminase, gene hemC (PC1_3980), UniProt C6DHC2, EC 2.5.1.61
  4 porphobilinogen + H2O = hydroxymethylbilane + 4 NH4(+) [RHEA:13185]
  Cofactors: dipyrromethane
  Evidence for the pathway: by sequence model
Step 4 of 4: Uroporphyrinogen decarboxylase, gene hemE (PC1_0219), UniProt C6DHS9, EC 4.1.1.37
  uroporphyrinogen III + 4 H(+) = coproporphyrinogen III + 4 CO2 [RHEA:19865]
  Location: Cytoplasm
  Function: Catalyzes the decarboxylation of four acetate groups of uroporphyrinogen-III to yield coproporphyrinogen-III.
  Evidence for the pathway: by sequence model

Sub-pathway: protoporphyrinogen-IX from coproporphyrinogen-III (O2 route)
Step 1 of 1: Oxygen-dependent coproporphyrinogen-III oxidase, gene hemF (PC1_0757), UniProt C6D9M5, EC 1.3.3.3
  coproporphyrinogen III + O2 + 2 H(+) = protoporphyrinogen IX + 2 CO2 + 2 H2O [RHEA:18257]
  Cofactors: a divalent metal cation
  Location: Cytoplasm
  Evidence for the pathway: by sequence model
